PD 0166285
Mus musculus, Comparative Toxicogenomics Database, MeSH C440869

Effects on cell and tissue processes:
- PD 0166285 inhibits the reaction [[Zearalenone affects meiotic cell cycle] which results in increased meiotic G2 phase], in Oocytes (PMID 35504548)
- PD 0166285 inhibits the reaction [Zearalenone results in decreased meiotic cell cycle process involved in oocyte maturation], in Oocytes (PMID 35504548)
